Organism: Bacillus subtilis 168
Source: SubtiWiki functional category

Genes and their functions:
- ecfA1 (BSU_01450): uptake of micronutrients
   product: ECF transporter (ATP-binding protein)
   EC: 3.6.3.-
   localization: membrane associated (via ecfT) [PMID 10092453]
- ecfA2 (BSU_01460): uptake of micronutrients
   product: ECF transporter (ATP-binding protein)
   EC: 3.6.3.-
   localization: membrane associated (via ecfT) [PMID 10092453]
- ecfT (BSU_01470): uptake of micronutrients
   product: ECF transporter (membrane-spanning protein)
   localization: cell membrane [PMID 20497229]
- panU (BSU_10370): uptake of pantothenate
   product: S protein of pantothenate ECF transporter
   reaction: uptake of pantothenate [PMID 39194188]
   localization: membrane associated [PMID 18763711]
- ribU (BSU_23050): riboflavin uptake
   product: S protein of riboflavin ECF transporter
   localization: cell membrane (according to UniProt)
- thiT (BSU_30990): thiamine uptake
   product: S protein of thiamine ECF transporter
   localization: membrane [PMID 18763711]
- trpP (BSU_10010): tryptophan uptake
   product: S protein of tryptophan ECF transporter
   localization: cell membrane (according to UniProt)
- yuiG (BSU_32030): unknown
   product: putative S protein of an ECF transporter
   localization: membrane [PMID 18763711]
- ecfA1 (BSU_01450): uptake of micronutrients
   product: ECF transporter (ATP-binding protein)
   EC: 3.6.3.-
   localization: membrane associated (via ecfT) [PMID 10092453]
- ecfA2 (BSU_01460): uptake of micronutrients
   product: ECF transporter (ATP-binding protein)
   EC: 3.6.3.-
   localization: membrane associated (via ecfT) [PMID 10092453]
- ecfT (BSU_01470): uptake of micronutrients
   product: ECF transporter (membrane-spanning protein)
   localization: cell membrane [PMID 20497229]
- panU (BSU_10370): uptake of pantothenate
   product: S protein of pantothenate ECF transporter
   reaction: uptake of pantothenate [PMID 39194188]
   localization: membrane associated [PMID 18763711]
- ribU (BSU_23050): riboflavin uptake
   product: S protein of riboflavin ECF transporter
   localization: cell membrane (according to UniProt)
- thiT (BSU_30990): thiamine uptake
   product: S protein of thiamine ECF transporter
   localization: membrane [PMID 18763711]
- trpP (BSU_10010): tryptophan uptake
   product: S protein of tryptophan ECF transporter
   localization: cell membrane (according to UniProt)
- ypdP (BSU_21980): queuosine precursor uptake
   product: S protein of queuosine precursor ECF transporter
   reaction: uptake of 7-cyano-7-deazaguanine [PMID 28208705]
   localization: cell membrane (according to UniProt)
- yuiG (BSU_32030): unknown
   product: putative S protein of an ECF transporter
   localization: membrane [PMID 18763711]
- thiU (BSU_13240): thiamine uptake
   product: thiamine ECF transporter (binding protein)
   localization: membrane associated (via thiV-thiX) [PMID 16291685]
- thiV (BSU_13230): thiamine uptake
   product: thiamine ECF transporter (membrane protein, thiamine-specific S protein)
   localization: membrane associated [PMID 18763711]
- thiW (BSU_13220): thiamine uptake
   product: thiamine ECF transporter (ATP-binding protein)
   localization: membrane associated (via thiV-thiX) [PMID 16291685]
- thiX (BSU_13210): thiamine uptake
   product: thiamine ECF transporter (membrane-spanning T protein)
   localization: membrane associated [PMID 18763711]

Category: ECF transporter

Parent categories: Cellular processes > Transporters

Sub-categories: The general components of the ECF transporters; The substrate-specific S components of the ECF transporters
